Target: ROBO3
Organism: Homo sapiens
Identifier: Q96MS0
Protein name: Roundabout homolog 3

Regulation collected from pathway and interaction resources:
- NELL2 (Protein kinase C-binding protein NELL2) acts on ROBO3 [CellPhoneDB, DIP, HINT, connectomeDB2020; PMID 26586761, 32198364]
- NCAM1 (Neural cell adhesion molecule 1) activates ROBO3 [Fantom5, HPMR, Ramilowski2015, Wang, connectomeDB2020, iTALK; PMID 16226035]
- PRKCA (Protein kinase C alpha type) acts on ROBO3 [PhosphoSite, iPTMnet; PMID 25882844]
- SLIT2 (Slit homolog 2 protein) activates ROBO3 [SIGNOR; PMID 16226035]
- PAX2 (Paired box protein Pax-2) induces transcription of ROBO3 [ExTRI, NTNU.Curated; PMID 12200151]
- Phosphorylation at Ser1330 by PRKCA [PhosphoSite]

Intercellular roles and location: adhesion, cell adhesion, cell surface, extracellular, intracellular, plasma membrane, plasma membrane transmembrane, receptor, transmembrane, transmembrane predicted
SIGNOR pathways: Axon guidance